Curated chemical-gene interactions, Comparative Toxicogenomics Database
Organism: organism not stated

Interactions in context:
- the compound binds to and results in decreased activity of SLC8A1 protein (PMID 17917422)

Compound: SEA 0400 (MeSH C430918)
